Automatic matches of the figure's words to Homo sapiens gene names (unchecked): RXRG, RXRA, RXRB

Caption: Classical fenofibrate signaling pathway. Fenofibrate is rapidly converted to fenofibric acid (FA) in vivo by tissue and plasma esterases before entering the cell. Fenofibric acid binds to PPARα and forms a heterodimer complex with retinoid X receptor (RXR). This complex then binds to specific peroxisome proliferator response elements (PPREs) to activate target gene transcription. RA, 9-cis retinoic acid.
Paper: An Update on the Molecular Actions of Fenofibrate and Its Clinical Effects on Diabetic Retinopathy and Other Microvascular End Points in Patients With Diabetes. Jonathan E. Noonan, et al. Diabetes. 2013 Dec;62(12):3968-3975. PMC3837039, F3
Pathway figure: Classical fenofibrate signaling pathway
